RFWD3 (ring finger and WD repeat domain 3)
Signalling relations curated in SPIKE. Organism: Homo sapiens.

- Upstream: ATR activates (+) RFWD3 by phosphorylation [Mu 2007, PMID 17478428] [Liu 2011, PMID 21558276]
- Upstream: RPA activates (+) RFWD3 by physical interaction [Liu 2011, PMID 21558276]
- Upstream: ATR regulates (effect not stated) RFWD3 by phosphorylation. QIN [Mu 2007, PMID 17478428]
- Upstream: ATM regulates (effect not stated) RFWD3 by phosphorylation [Matsuoka 2007, PMID 17525332]
- Downstream: RFWD3 activates (+) RPA by physical interaction, acting on RPA1 [Liu 2011, PMID 21558276]
- Interacts with: UBE2E3 (Y2H) [PMID 19549727]; UBE2D3 (Y2H) [PMID 19549727]; UBE2D2 (Y2H) [PMID 19549727]; UBE2D1 (Y2H) [PMID 19549727]; UBE2E1 (Y2H) [PMID 19549727]; ZMYND10 (Y2H) [PMID 19549727]; RPA [PMID 21558276]; UBE2D4 (Y2H) [PMID 19549727]